EC 2.7.1.67, 1-phosphatidylinositol 4-kinase (SABIO-RK enzyme)
Other names: ATP:1-phosphatidyl-1D-myo-inositol 4-phosphotransferase; phosphatidylinositol kinase (phosphorylating); phosphatidylinositol 4-kinase; phosphatidylinositol kinase; type II phosphatidylinositol kinase; PI kinase; PI 4-kinase
Class: Transferases > Transferring phosphorous-containing groups > Phosphotransferases with an alcohol group as acceptor

Reactions measured:
- ATP + 1-Phosphatidyl-D-myo-inositol <-> ADP + 1-Phosphatidyl-1D-myo-inositol 4-phosphate